Possible Homo sapiens genes, matched automatically to the figure's text: SH2B2, CRK, IRS1, TBC1D4, TBC1D1, KIF5B, APOE, APOA5, LRP1, ATE1
Possible Mus musculus genes, matched automatically to the figure's text: Sh2b2, Crk, Tbc1d4, Tbc1d1, Kif5b, Apoe, Apoa5, Lrp1, Ate1

Caption: Coordinated regulation of distinct physiologic effects. Insulin signals through at least two signaling cascades to mobilize GLUT4 storage vesicles (GSVs). One involves Akt and the RabGAPs, Tbc1D4 and Tbc1D1, which regulate distinct Rab proteins on the GSVs (and on other membranes, such as endosomes). A second pathway involves the Rho family GTPase TC10α, which is coupled through its effector PIST to the TUG protease, Usp25m. Insulin stimulates TUG endoproteolytic cleavage to liberate the GSVs from Golgi matrix proteins, including Golgin-160 and others not shown. The N-terminal cleavage product, TUGUL, is a ubiquitin-like modifier. In adipocytes, TUGUL is attached to KIF5B, a microtubule motor that carries the GSVs to the cell surface; in muscle, this or another kinesin may be involved. Fusion of these vesicles at the cell surface results in the insertion of their specific cargo proteins into the plasma membrane. These include GLUT4, which promotes glucose uptake, IRAP which cleaves and inactivates circulating vasopressin, and LRP1 and sortilin, which bind the lipoproteins ApoE and ApoA5 and may regulate lipid metabolism. These proteins may have other effects as well. The TUG C-terminal product is extracted from the Golgi matrix by the action of p97 ATPases and is targeted to the nucleus. It binds the transcriptional regulator PPARγ and its co-factor PGC-1α, and stimulates the expression of genes to promote lipid oxidation and thermogenesis. The stability of the C-terminal product is regulated by the Ate1 arginyltransferase, and the product confers Ate1-dependent stability on PGC-1α. Degradation of these proteins makes their thermogenic effect transient, consistent with the transient increase in thermogenesis that is observed after meals.
Paper: Ubiquitin-like processing of TUG proteins as a mechanism to regulate glucose uptake and energy metabolism in fat and muscle. Jonathan S. Bogan. Front Endocrinol (Lausanne). 2022;13:1019405. PMC9556833, F4
Pathway figure: Ubiquitin-like processing of TUG proteins as a mechanism to regulate glucose uptake and energy metabolism in fat and muscle
